Sildenafil
KEGG drug group DG00484

[Class]
- Cardiovascular agent
- DG01509  Phosphodiesterase V inhibitor
- Metabolizing enzyme substrate
- DG01642  CYP2C9 substrate
- DG01633  CYP3A/CYP3A4 substrate
- DG02913  CYP3A4 substrate

[Members]
- D08514  Sildenafil (INN)
- D02229  Sildenafil citrate (JAN/USP)  <JP/US>

[Comment]
- ATC code: G04BE03
